Organism: Homo sapiens
General function: Involved in glycolipid transporter activity
Domains: PH (PF00169), GLTP (PF08718)

Associated metabolites:
Cer(d18:1/12:0); Cer(d18:1/18:1(9Z)); Cer(d18:1/16:0); Cer(d18:1/18:0); Cer(d18:1/20:0); Cer(d18:1/22:0); Cer(d18:1/24:1(15Z)); Cer(d18:1/26:0); Cer(d18:1/24:0); Cer(d18:1/25:0); Cer(t18:0/16:0); Cer(d18:1/23:0); Cer(d18:0/12:0); Cer(d18:0/14:0); Cer(d18:0/16:0); Cer(d18:0/18:0); Cer(d18:0/18:1(11Z)); Cer(d18:0/18:1(9Z)); Cer(d18:0/20:0); Cer(d18:0/22:0); Cer(d18:0/22:1(13Z)); Cer(d18:0/23:0); Cer(d18:0/24:0); Cer(d18:0/24:1(15Z)); Cer(d18:0/25:0); Cer(d18:0/26:0); Cer(d18:0/26:1(17Z)); Cer(d18:1/14:0); Cer(d18:1/18:1(11Z)); Cer(d18:1/22:1(13Z)); Sphingosine; Sphingosine 1-phosphate; Glucosylsphingosine; Galactosylsphingosine; Phytosphingosine; Phytosphingosine-1-P; Sphinganine; Sphinganine 1-phosphate; 3-Dehydrosphinganine; 3-O-Sulfogalactosylceramide (d18:1/24:0); Galabiosylceramide (d18:1/9Z-18:1); Galabiosylceramide (d18:1/16:0); Galabiosylceramide (d18:1/18:0); Galabiosylceramide (d18:1/20:0); Galabiosylceramide (d18:1/22:0); Galabiosylceramide (d18:1/24:1(15Z)); Galabiosylceramide (d18:1/26:1(17Z)); Galabiosylceramide (d18:1/26:0); Galabiosylceramide (d18:1/24:0); Galabiosylceramide (d18:1/25:0); LacCer(d18:1/12:0); LacCer(d18:1/24:1(15Z)); LacCer(d18:1/26:1(17Z)); LacCer(d18:1/26:0); LacCer(d18:1/25:0); Trihexosylceramide (d18:1/12:0); Trihexosylceramide (d18:1/9Z-18:1); Trihexosylceramide (d18:1/16:0); Trihexosylceramide (d18:1/18:0); Trihexosylceramide (d18:1/20:0); Trihexosylceramide (d18:1/22:0); Trihexosylceramide (d18:1/24:1(15Z)); Trihexosylceramide (d18:1/26:1(17Z)); Trihexosylceramide (d18:1/24:0); Trihexosylceramide (d18:1/25:0); Tetrahexosylceramide (d18:1/12:0); Tetrahexosylceramide (d18:1/9Z-18:1); Tetrahexosylceramide (d18:1/16:0); Tetrahexosylceramide (d18:1/18:0); Tetrahexosylceramide (d18:1/20:0); Tetrahexosylceramide (d18:1/22:0); Tetrahexosylceramide (d18:1/24:1(15Z)); Tetrahexosylceramide (d18:1/26:1(17Z)); Tetrahexosylceramide (d18:1/26:0); Tetrahexosylceramide (d18:1/24:0); Tetrahexosylceramide (d18:1/25:0); GlcCer(d18:1/12:0); GlcCer(d18:1/9Z-18:1); GlcCer(d18:1/16:0); GlcCer(d18:1/18:0); GlcCer(d18:1/20:0); GlcCer(d18:1/22:0); GlcCer(d18:1/24:1(15Z)); GlcCer(d18:1/26:1(17Z)); GlcCer(d18:1/26:0); GlcCer(d18:1/24:0); GlcCer(d18:1/25:0); LacCer(d18:1/16:0); Dihydroceramide; Galactosylceramide (d18:1/16:0); Galactosylceramide (d18:1/18:0); Galactosylceramide (d18:1/20:0); Galactosylceramide (d18:1/22:0); Galactosylceramide (d18:1/24:1(15Z)); Galactosylceramide (d18:1/26:1(17Z)); Galactosylceramide (d18:1/18:1(9Z)); LacCer(d18:1/18:0); Lactosyceramide (d18:1/18:1(9Z)); LacCer(d18:1/22:0); LacCer(d18:1/24:0); Inositol-P-ceramide; Mannosyl-diinositol-phosphorylceramide; Mannosyl-inositol-phosphorylceramide; 3-O-Sulfogalactosylceramide (d18:1/12:0); 3-O-Sulfogalactosylceramide (d18:1/14:0); 3-O-Sulfogalactosylceramide (d18:1/16:0); 3-O-Sulfogalactosylceramide (d18:1/18:0); 3-O-Sulfogalactosylceramide (d18:1/20:0); 3-O-Sulfogalactosylceramide (d18:1/22:0); 3-O-Sulfogalactosylceramide (d18:1/18:1(9Z)); 3-O-Sulfogalactosylceramide (d18:1/24:1(15Z)); 3-O-Sulfogalactosylceramide (d18:1/26:1(17Z)); Galactosylceramide (d18:1/12:0); Galactosylceramide (d18:1/14:0); SM(d18:1/18:0); SM(d18:0/16:0); SM(d18:1/16:0); SM(d16:1/24:1(15Z)); SM(d17:1/24:0); SM(d17:1/24:1(15Z)); SM(d18:1/24:0); SM(d18:1/26:0); SM(d19:1/24:1(15Z)); SM(d18:0/12:0); SM(d18:0/14:0); SM(d18:0/18:0); SM(d18:0/18:1(11Z)); SM(d18:0/18:1(9Z)); SM(d18:0/20:0); SM(d18:0/22:0); SM(d18:0/22:1(13Z)); SM(d18:0/23:0); SM(d18:0/24:0); SM(d18:0/24:1(15Z)); SM(d18:1/12:0); SM(d18:1/14:0); SM(d18:1/18:1(11Z)); SM(d18:1/18:1(9Z)); SM(d18:1/20:0); SM(d18:1/22:0); SM(d18:1/22:1(13Z)); SM(d18:1/23:0); SM(d18:1/24:1(15Z)); N-Glycoloylganglioside GM2; N-Glycoloylganglioside GM1; Ganglioside GM3 (d18:1/12:0); Ganglioside GM3 (d18:1/9Z-18:1); Ganglioside GM3 (d18:1/16:0); Ganglioside GM3 (d18:1/18:0); Ganglioside GM3 (d18:1/20:0); Ganglioside GM3 (d18:1/22:0); Ganglioside GM3 (d18:1/24:1(15Z)); Ganglioside GM3 (d18:1/26:1(17Z))); Ganglioside GM3 (d18:1/26:0); Ganglioside GM3 (d18:1/24:0); Ganglioside GM3 (d18:1/25:0); Ganglioside GM1 (18:1/12:0); Ganglioside GM1 (18:1/9Z-18:1); Ganglioside GM1 (18:1/16:0); Ganglioside GM1 (18:1/18:0); Ganglioside GM1 (18:1/20:0); Ganglioside GM1 (18:1/22:0); Ganglioside GM1 (d18:1/24:1(15Z)); Ganglioside GM1 (d18:1/26:1(17Z))); Ganglioside GM1 (d18:1/26:0); Ganglioside GM1 (d18:1/24:0); Ganglioside GM1 (d18:1/25:0); Ganglioside GM2 (d18:1/12:0); Ganglioside GM2 (d18:1/9Z-18:1); Ganglioside GM2 (d18:1/16:0); Ganglioside GM2 (d18:1/18:0); Ganglioside GM2 (d18:1/20:0); Ganglioside GM2 (d18:1/22:0); Ganglioside GM2 (d18:1/24:1(15Z)); Ganglioside GM2 (d18:1/26:1(17Z)); Ganglioside GM2 (d18:1/26:0); Ganglioside GM2 (d18:1/24:0); Ganglioside GM2 (d18:1/25:0); Ganglioside GM1 (d18:0/12:0); Ganglioside GM1 (d18:0/14:0); Ganglioside GM1 (d18:0/16:0); Ganglioside GM1 (d18:0/18:0); Ganglioside GM1 (d18:0/18:1(11Z)); Ganglioside GM1 (d18:0/18:1(9Z)); Ganglioside GM1 (d18:0/20:0); Ganglioside GM1 (d18:0/22:0); Ganglioside GM1 (d18:0/22:1(13Z)); Ganglioside GM1 (d18:0/23:0); Ganglioside GM1 (d18:0/24:0); Ganglioside GM1 (d18:0/24:1(15Z)); Ganglioside GM1 (d18:0/25:0); Ganglioside GM1 (d18:0/26:0); Ganglioside GM1 (d18:0/26:1(17Z)); Ganglioside GM1 (d18:1/14:0); Ganglioside GM1 (d18:1/18:1(11Z)); Ganglioside GM1 (d18:1/22:1(13Z)); Ganglioside GM1 (d18:1/23:0); Ganglioside GM2 (d18:0/12:0); Ganglioside GM2 (d18:0/14:0); Ganglioside GM2 (d18:0/16:0); Ganglioside GM2 (d18:0/18:0); Ganglioside GM2 (d18:0/18:1(11Z)); Ganglioside GM2 (d18:0/18:1(9Z)); Ganglioside GM2 (d18:0/20:0); Ganglioside GM2 (d18:0/22:0); Ganglioside GM2 (d18:0/22:1(13Z)); Ganglioside GM2 (d18:0/23:0); Ganglioside GM2 (d18:0/24:0); Ganglioside GM2 (d18:0/24:1(15Z)); Ganglioside GM2 (d18:0/25:0); Ganglioside GM2 (d18:0/26:0); Ganglioside GM2 (d18:0/26:1(17Z)); Ganglioside GM2 (d18:1/14:0); Ganglioside GM2 (d18:1/18:1(11Z)); Ganglioside GM2 (d18:1/22:1(13Z)); Ganglioside GM2 (d18:1/23:0); Ganglioside GM3 (d18:0/12:0); Ganglioside GM3 (d18:0/14:0); Ganglioside GM3 (d18:0/16:0); Ganglioside GM3 (d18:0/18:0); Ganglioside GM3 (d18:0/18:1(11Z)); Ganglioside GM3 (d18:0/18:1(9Z)); Ganglioside GM3 (d18:0/20:0); Ganglioside GM3 (d18:0/22:0); Ganglioside GM3 (d18:0/22:1(13Z)); Ganglioside GM3 (d18:0/23:0); Ganglioside GM3 (d18:0/24:0); Ganglioside GM3 (d18:0/24:1(15Z)); Ganglioside GM3 (d18:0/25:0); Ganglioside GM3 (d18:0/26:0); Ganglioside GM3 (d18:0/26:1(17Z)); Ganglioside GM3 (d18:1/14:0); Ganglioside GM3 (d18:1/18:1(11Z)); Ganglioside GM3 (d18:1/22:1(13Z)); Ganglioside GM3 (d18:1/23:0); Ganglioside GT1b (d18:0/12:0); Ganglioside GT1b (d18:0/14:0); Ganglioside GT1b (d18:0/16:0); Ganglioside GT1b (d18:0/18:0); Ganglioside GT1b (d18:0/18:1(11Z)); Ganglioside GT1b (d18:0/18:1(9Z)); Ganglioside GT1b (d18:0/20:0); Ganglioside GT1b (d18:0/22:0); Ganglioside GT1b (d18:0/22:1(13Z)); Ganglioside GT1b (d18:0/23:0); Ganglioside GT1b (d18:0/24:0); Ganglioside GT1b (d18:0/24:1(15Z)); Ganglioside GT1b (d18:0/25:0); Ganglioside GT1b (d18:0/26:0); Ganglioside GT1b (d18:0/26:1(17Z)); Ganglioside GT1b (d18:1/12:0); Ganglioside GT1b (d18:1/14:0); Ganglioside GT1b (d18:1/16:0); Ganglioside GT1b (d18:1/18:0); Ganglioside GT1b (d18:1/18:1(11Z)); Ganglioside GT1b (d18:1/18:1(9Z)); Ganglioside GT1b (d18:1/20:0); Ganglioside GT1b (d18:1/22:0); Ganglioside GT1b (d18:1/22:1(13Z)); Ganglioside GT1b (d18:1/23:0); Ganglioside GT1b (d18:1/24:0); Ganglioside GT1b (d18:1/24:1(15Z)); Ganglioside GT1b (d18:1/25:0); Ganglioside GT1b (d18:1/26:0); Ganglioside GT1b (d18:1/26:1(17Z)); Ganglioside GT1c (d18:0/12:0); Ganglioside GT1c (d18:0/14:0); Ganglioside GT1c (d18:0/16:0); Ganglioside GT1c (d18:0/18:0); Ganglioside GT1c (d18:0/18:1(11Z)); Ganglioside GT1c (d18:0/18:1(9Z)); Ganglioside GT1c (d18:0/20:0); Ganglioside GT1c (d18:0/22:0); Ganglioside GT1c (d18:0/22:1(13Z)); Ganglioside GT1c (d18:0/23:0); Ganglioside GT1c (d18:0/24:0); Ganglioside GT1c (d18:0/24:1(15Z)); Ganglioside GT1c (d18:0/25:0); Ganglioside GT1c (d18:0/26:0); Ganglioside GT1c (d18:0/26:1(17Z)); Ganglioside GT1c (d18:1/12:0); Ganglioside GT1c (d18:1/14:0); Ganglioside GT1c (d18:1/16:0); Ganglioside GT1c (d18:1/18:0); Ganglioside GT1c (d18:1/18:1(11Z)); Ganglioside GT1c (d18:1/18:1(9Z)); Ganglioside GT1c (d18:1/20:0); Ganglioside GT1c (d18:1/22:0); Ganglioside GT1c (d18:1/22:1(13Z)); Ganglioside GT1c (d18:1/23:0); Ganglioside GT1c (d18:1/24:0); Ganglioside GT1c (d18:1/24:1(15Z)); Ganglioside GT1c (d18:1/25:0); Ganglioside GT1c (d18:1/26:0); Ganglioside GT1c (d18:1/26:1(17Z)); Ganglioside GT2 (d18:0/12:0); Ganglioside GT2 (d18:0/14:0); Ganglioside GT2 (d18:0/16:0); Ganglioside GT2 (d18:0/18:0); Ganglioside GT2 (d18:0/18:1(11Z)); Ganglioside GT2 (d18:0/18:1(9Z)); Ganglioside GT2 (d18:0/20:0); Ganglioside GT2 (d18:0/22:0); Ganglioside GT2 (d18:0/22:1(13Z)); Ganglioside GT2 (d18:0/23:0); Ganglioside GT2 (d18:0/24:0); Ganglioside GT2 (d18:0/24:1(15Z)); Ganglioside GT2 (d18:0/25:0); Ganglioside GT2 (d18:0/26:0); Ganglioside GT2 (d18:0/26:1(17Z)); Ganglioside GT2 (d18:1/12:0); Ganglioside GT2 (d18:1/14:0); Ganglioside GT2 (d18:1/16:0); Ganglioside GT2 (d18:1/18:0); Ganglioside GT2 (d18:1/18:1(11Z)); Ganglioside GT2 (d18:1/18:1(9Z)); Ganglioside GT2 (d18:1/20:0); Ganglioside GT2 (d18:1/22:0); Ganglioside GT2 (d18:1/22:1(13Z)); Ganglioside GT2 (d18:1/23:0); Ganglioside GT2 (d18:1/24:0); Ganglioside GT2 (d18:1/24:1(15Z)); Ganglioside GT2 (d18:1/25:0); Ganglioside GT2 (d18:1/26:0); Ganglioside GT2 (d18:1/26:1(17Z)); Ganglioside GT3 (d18:0/12:0); Ganglioside GT3 (d18:0/14:0); Ganglioside GT3 (d18:0/16:0); Ganglioside GT3 (d18:0/18:0); Ganglioside GT3 (d18:0/18:1(11Z)); Ganglioside GT3 (d18:0/18:1(9Z)); Ganglioside GT3 (d18:0/20:0); Ganglioside GT3 (d18:0/22:0); Ganglioside GT3 (d18:0/22:1(13Z)); Ganglioside GT3 (d18:0/23:0); Ganglioside GT3 (d18:0/24:0); Ganglioside GT3 (d18:0/24:1(15Z)); Ganglioside GT3 (d18:0/25:0); Ganglioside GT3 (d18:0/26:0); Ganglioside GT3 (d18:0/26:1(17Z)); Ganglioside GT3 (d18:1/12:0); Ganglioside GT3 (d18:1/14:0); Ganglioside GT3 (d18:1/16:0); Ganglioside GT3 (d18:1/18:0); Ganglioside GT3 (d18:1/18:1(11Z)); Ganglioside GT3 (d18:1/18:1(9Z)); Ganglioside GT3 (d18:1/20:0); Ganglioside GT3 (d18:1/22:0); Ganglioside GT3 (d18:1/22:1(13Z)); Ganglioside GT3 (d18:1/23:0); Ganglioside GT3 (d18:1/24:0); Ganglioside GT3 (d18:1/24:1(15Z)); Ganglioside GT3 (d18:1/25:0); Ganglioside GT3 (d18:1/26:0); Ganglioside GT3 (d18:1/26:1(17Z)); Ganglioside GD3 (d18:1/12:0); Ganglioside GD3 (d18:1/9Z-18:1); Ganglioside GD3 (d18:1/16:0); Ganglioside GD3 (d18:1/18:0); Ganglioside GD3 (d18:1/20:0); Ganglioside GD3 (d18:1/22:0); Ganglioside GD3 (d18:1/24:1(15Z)); Ganglioside GD3 (d18:1/26:1(17Z)); Ganglioside GD3 (d18:1/26:0); Ganglioside GD3 (d18:1/24:0); Ganglioside GD3 (d18:1/25:0); Ganglioside GD2 (d18:1/12:0); Ganglioside GD2 (d18:1/9Z-18:1); Ganglioside GD2 (d18:1/16:0); Ganglioside GD2 (d18:1/18:0); Ganglioside GD2 (d18:1/20:0); Ganglioside GD2 (d18:1/22:0); Ganglioside GD2 (d18:1/24:1(15Z)); Ganglioside GD2 (d18:1/26:1(15Z)); Ganglioside GD2 (d18:1/26:0); Ganglioside GD2 (d18:1/24:0); Ganglioside GD2 (d18:1/25:0); Ganglioside GD1a (d18:0/12:0); Ganglioside GD1a (d18:0/14:0); Ganglioside GD1a (d18:0/16:0); Ganglioside GD1a (d18:0/18:0); Ganglioside GD1a (d18:0/18:1(11Z)); Ganglioside GD1a (d18:0/18:1(9Z)); Ganglioside GD1a (d18:0/20:0); Ganglioside GD1a (d18:0/22:0); Ganglioside GD1a (d18:0/22:1(13Z)); Ganglioside GD1a (d18:0/23:0); Ganglioside GD1a (d18:0/24:0); Ganglioside GD1a (d18:0/24:1(15Z)); Ganglioside GD1a (d18:0/25:0); Ganglioside GD1a (d18:0/26:0); Ganglioside GD1a (d18:0/26:1(17Z)); Ganglioside GD1a (d18:1/12:0); Ganglioside GD1a (d18:1/14:0); Ganglioside GD1a (d18:1/16:0); Ganglioside GD1a (d18:1/18:0); Ganglioside GD1a (d18:1/18:1(11Z)); Ganglioside GD1a (d18:1/18:1(9Z)); Ganglioside GD1a (d18:1/20:0); Ganglioside GD1a (d18:1/22:0); Ganglioside GD1a (d18:1/22:1(13Z)); Ganglioside GD1a (d18:1/23:0); Ganglioside GD1a (d18:1/24:0); Ganglioside GD1a (d18:1/24:1(15Z)); Ganglioside GD1a (d18:1/25:0); Ganglioside GD1a (d18:1/26:0); Ganglioside GD1a (d18:1/26:1(17Z)); Ganglioside GD1b (d18:0/12:0); Ganglioside GD1b (d18:0/14:0); Ganglioside GD1b (d18:0/16:0); Ganglioside GD1b (d18:0/18:0); Ganglioside GD1b (d18:0/18:1(11Z)); Ganglioside GD1b (d18:0/18:1(9Z)); Ganglioside GD1b (d18:0/20:0); Ganglioside GD1b (d18:0/22:0); Ganglioside GD1b (d18:0/22:1(13Z)); Ganglioside GD1b (d18:0/23:0); Ganglioside GD1b (d18:0/24:0); Ganglioside GD1b (d18:0/24:1(15Z)); Ganglioside GD1b (d18:0/25:0); Ganglioside GD1b (d18:0/26:0); Ganglioside GD1b (d18:0/26:1(17Z)); Ganglioside GD1b (d18:1/12:0); Ganglioside GD1b (d18:1/14:0); Ganglioside GD1b (d18:1/16:0); Ganglioside GD1b (d18:1/18:0); Ganglioside GD1b (d18:1/18:1(11Z)); Ganglioside GD1b (d18:1/18:1(9Z)); Ganglioside GD1b (d18:1/20:0); Ganglioside GD1b (d18:1/22:0); Ganglioside GD1b (d18:1/22:1(13Z)); Ganglioside GD1b (d18:1/23:0); Ganglioside GD1b (d18:1/24:0); Ganglioside GD1b (d18:1/24:1(15Z)); Ganglioside GD1b (d18:1/25:0); Ganglioside GD1b (d18:1/26:0); Ganglioside GD1b (d18:1/26:1(17Z)); Ganglioside GD2 (d18:0/12:0); Ganglioside GD2 (d18:0/14:0); Ganglioside GD2 (d18:0/16:0); Ganglioside GD2 (d18:0/18:0); Ganglioside GD2 (d18:0/18:1(11Z)); Ganglioside GD2 (d18:0/18:1(9Z)); Ganglioside GD2 (d18:0/20:0); Ganglioside GD2 (d18:0/22:0); Ganglioside GD2 (d18:0/22:1(13Z)); Ganglioside GD2 (d18:0/23:0); Ganglioside GD2 (d18:0/24:0); Ganglioside GD2 (d18:0/24:1(15Z)); Ganglioside GD2 (d18:0/25:0); Ganglioside GD2 (d18:0/26:0); Ganglioside GD2 (d18:0/26:1(17Z)); Ganglioside GD2 (d18:1/14:0); Ganglioside GD2 (d18:1/18:1(11Z)); Ganglioside GD2 (d18:1/22:1(13Z)); Ganglioside GD2 (d18:1/23:0); Ganglioside GD3 (d18:0/12:0); Ganglioside GD3 (d18:0/14:0); Ganglioside GD3 (d18:0/16:0); Ganglioside GD3 (d18:0/18:0); Ganglioside GD3 (d18:0/18:1(11Z)); Ganglioside GD3 (d18:0/18:1(9Z)); Ganglioside GD3 (d18:0/20:0); Ganglioside GD3 (d18:0/22:0); Ganglioside GD3 (d18:0/22:1(13Z)); Ganglioside GD3 (d18:0/23:0); Ganglioside GD3 (d18:0/24:0); Ganglioside GD3 (d18:0/24:1(15Z)); Ganglioside GD3 (d18:0/25:0); Ganglioside GD3 (d18:0/26:0); Ganglioside GD3 (d18:0/26:1(17Z)); Ganglioside GD3 (d18:1/14:0); Ganglioside GD3 (d18:1/18:1(11Z)); Ganglioside GD3 (d18:1/22:1(13Z)); Ganglioside GD3 (d18:1/23:0); Ganglioside GQ1c (d18:0/12:0); Ganglioside GQ1c (d18:0/14:0); Ganglioside GQ1c (d18:0/16:0); Ganglioside GQ1c (d18:0/18:0); Ganglioside GQ1c (d18:0/18:1(11Z)); Ganglioside GQ1c (d18:0/18:1(9Z)); Ganglioside GQ1c (d18:0/20:0); Ganglioside GQ1c (d18:0/22:0); Ganglioside GQ1c (d18:0/22:1(13Z)); Ganglioside GQ1c (d18:0/23:0); Ganglioside GQ1c (d18:0/24:0); Ganglioside GQ1c (d18:0/24:1(15Z)); Ganglioside GQ1c (d18:0/25:0); Ganglioside GQ1c (d18:0/26:0); Ganglioside GQ1c (d18:0/26:1(17Z)); Ganglioside GQ1c (d18:1/12:0); Ganglioside GQ1c (d18:1/14:0); Ganglioside GQ1c (d18:1/16:0); Ganglioside GQ1c (d18:1/18:0); Ganglioside GQ1c (d18:1/18:1(11Z)); Ganglioside GQ1c (d18:1/18:1(9Z)); Ganglioside GQ1c (d18:1/20:0); Ganglioside GQ1c (d18:1/22:0); Ganglioside GQ1c (d18:1/22:1(13Z)); Ganglioside GQ1c (d18:1/23:0); Ganglioside GQ1c (d18:1/24:0); Ganglioside GQ1c (d18:1/24:1(15Z)); Ganglioside GQ1c (d18:1/25:0); Ganglioside GQ1c (d18:1/26:0); Ganglioside GQ1c (d18:1/26:1(17Z)); SM(d18:1/26:1(17Z)); SM(d18:0/14:1(9Z)(OH)); SM(d18:0/16:1(9Z)(OH)); SM(d18:0/16:1(9Z)); SM(d18:0/20:2(11Z,14Z)); SM(d18:0/22:1(13Z)(OH)); SM(d18:0/22:2(13Z,16Z)(OH)); SM(d18:0/22:3(10Z,13Z,16Z)); SM(d18:0/24:1(15Z)(OH))

Gene Ontology:
Component: cell part; intracellular part; cytoplasm
Function: binding; lipid transporter activity; lipid binding; glycolipid binding; glycolipid transporter activity; substrate-specific transporter activity; transporter activity
Process: glycolipid transport; transport; lipid transport; establishment of localization

References:
PMID 12853948

Protein: Putative uncharacterized protein PLEKHA8 (gene PLEKHA8, UniProt B5MDU3, HMDBP11442, locus 7p21-p11.2)